Reaction: gamma-amino-gamma-cyanobutanoate aminohydrolase
KEGG reaction R01887

[Equation]
gamma-Amino-gamma-cyanobutanoate + 2 H2O <=> Glutamate + Ammonia

[Compounds]
- H2O (C00001, H2O)
- Ammonia (C00014, NH3)
- Glutamate (C00302, C5H9NO4)
- gamma-Amino-gamma-cyanobutanoate (C05715, C5H8N2O2)

[Substrate-product pairs]
- Glutamate / gamma-Amino-gamma-cyanobutanoate (RC00617)

[Pathways]
- Cyanoamino acid metabolism (map00460)
- Metabolic pathways (map01100)

[Enzymes]
- nitrilase (EC 3.5.5.1)

[Orthologs]
- nitrilase (K01501): budding yeast NIT1; Arabidopsis NIT2, NIT1, NIT3
